EC 3.4.21.116: SpoIVB peptidase

Reaction catalysed:
- Self-cleaves 52-Val-|-Asn-53, 62-Ala-|-Phe-63 and 74-Val-|-Thr-75 at the N-terminus of SpoIVB
Other names: sporulation factor IV B protease; stage IV sporulation protein B
Comments:
- This enzyme plays a central role in a regulatory checkpoint (the sigma(K) checkpoint), which coordinates gene expression during the later stages of spore formation in Bacillus subtilis.
- The enzyme activates proteolytic processing of a sporulation-specific sigma factor, pro-sigma(K), to its mature and active form, sigma(K), by self-cleavage.
- The enzyme is also subject to secondary proteolysis, which presumably inactivates SpoIVB.
- The enzyme is also essential for the formation of heat-resistant spores.
- Belongs to peptidase family S55.
Class: Hydrolases (EC 3.-.-.-) > Acting on peptide bonds (peptidases) (EC 3.4.-.-) > Serine endopeptidases (EC 3.4.21.-)

Swiss-Prot proteins (1 in 1 organisms):
- Bacillus subtilis (strain 168): spoIVB (P17896)
